Alternate Carbon Metabolism in Escherichia coli str. K-12 substr. MG1655
Subsystem of iAF1260, a genome-scale metabolic model of Escherichia coli str. K-12 substr. MG1655. It holds 182 reactions and 161 genes.

1. Arabinose-5-phosphate isomerase (A5PISO), EC 5.3.1.13
   D-Ribulose 5-phosphate <=> D-Arabinose 5-phosphate  (cytosol)
   Genes: gutQ [b2708] or kdsD [b3197]

2. Alpha-amylase (AAMYL)
   1,4-alpha-D-glucan => Maltohexaose  (cytosol)
   Genes: amyA [b1927]

3. Amylomaltase (maltohexaose) (AMALT4), EC 2.4.1.25
   Maltose + Maltohexaose => D-Glucose + Maltoheptaose  (cytosol)
   Genes: malQ [b3416]

4. D-glucose O-acetyltransferase (GLCATr), EC 2.3.1.79
   Acetyl-CoA + D-Glucose <=> 6-Acetyl-D-glucose + CoA  (cytosol)
   Genes: maa [b0459]

5. Xylose isomerase (XYLI2), EC 5.3.1.5
   D-Glucose <=> D-Fructose  (cytosol)
   Genes: xylA [b3565]

6. Hexokinase (D-fructose:ATP) (HEX7), EC 2.7.1.1, 2.7.1.4
   ATP + D-Fructose => ADP + D-Fructose 6-phosphate + H+  (cytosol)
   Genes: mak [b0394]

7. Allulose 6-phosphate epimerase (ALLULPE), EC 5.1.3.-
   Allulose 6-phosphate <=> D-Fructose 6-phosphate  (cytosol)
   Genes: alsE [b4085]

8. D-fructose 6-phosphate phosphatase (F6PP)
   D-Fructose 6-phosphate + H2O => D-Fructose + Phosphate  (cytosol)
   Genes: ybiV [b0822]

9. Mannitol-1-phosphate 5-dehydrogenase (M1PD), EC 1.1.1.17
   D-Mannitol 1-phosphate + NAD+ <=> D-Fructose 6-phosphate + H+ + NADH  (cytosol)
   Genes: mtlD [b3600]

10. Mannose-6-phosphate isomerase (MAN6PI), EC 5.3.1.8
   D-Mannose 6-phosphate <=> D-Fructose 6-phosphate  (cytosol)
   Genes: manA [b1613]

11. Sorbitol-6-phosphate dehydrogenase (SBTPD), EC 1.1.1.140
   NAD+ + D-Sorbitol 6-phosphate <=> D-Fructose 6-phosphate + H+ + NADH  (cytosol)
   Genes: srlD [b2705]

12. Maltodextrin phosphorylase (maltoheptaose) (MLTP3), EC 2.4.1.1
   Maltoheptaose + Phosphate <=> D-Glucose 1-phosphate + Maltohexaose  (cytosol)
   Genes: malP [b3417]

13. Maltodextrin phosphorylase (maltopentaose) (MLTP1), EC 2.4.1.1
   Maltopentaose + Phosphate <=> D-Glucose 1-phosphate + Maltotetraose  (cytosol)
   Genes: malP [b3417]

14. Maltodextrin phosphorylase (maltohexaose) (MLTP2), EC 2.4.1.1
   Maltohexaose + Phosphate <=> D-Glucose 1-phosphate + Maltopentaose  (cytosol)
   Genes: malP [b3417]

15. Phosphoglucomutase (PGMT), EC 5.4.2.2, 5.4.2.8, 5.4.2.5
   D-Glucose 1-phosphate <=> D-Glucose 6-phosphate  (cytosol)
   Genes: pgm [b0688] or yqaB [b2690]

16. Fructoselysine phosphate deglycase (FRULYSDG)
   Fructoselysine Phosphate + H2O <=> D-Glucose 6-phosphate + L-Lysine  (cytosol)
   Genes: frlB [b3371]

17. Alpha,alpha-trehalose-phosphate synthase (UDP-forming) (TRE6PS), EC 2.4.1.15
   D-Glucose 6-phosphate + UDPglucose => H+ + Alpha,alpha'-Trehalose 6-phosphate + UDP  (cytosol)
   Genes: otsA [b1896]

18. Trehalose-6-phosphate hydrolase (TRE6PH), EC 3.2.1.93, 3.2.1.122
   H2O + Alpha,alpha'-Trehalose 6-phosphate => D-Glucose 6-phosphate + D-Glucose  (cytosol)
   Genes: treC [b4239]

19. Trehalose-phosphatase (TRE6PP), EC 3.1.3.12
   H2O + Alpha,alpha'-Trehalose 6-phosphate => Phosphate + Trehalose  (cytosol)
   Genes: otsB [b1897]

20. Alpha,alpha-trehalase (TREH), EC 3.2.1.28
   H2O + Trehalose => 2 D-Glucose  (cytosol)
   Genes: treF [b3519]

21. UDPglucose--hexose-1-phosphate uridylyltransferase (UGLT), EC 2.7.7.12
   Alpha-D-Galactose 1-phosphate + UDPglucose <=> D-Glucose 1-phosphate + UDPgalactose  (cytosol)
   Genes: galT [b0758]

22. UDPglucose 4-epimerase (UDPG4E), EC 5.1.3.2
   UDPglucose <=> UDPgalactose  (cytosol)
   Genes: galE [b0759]

23. Amylomaltase (maltopentaose) (AMALT3), EC 2.4.1.25
   Maltose + Maltopentaose => D-Glucose + Maltohexaose  (cytosol)
   Genes: malQ [b3416]

24. Maltodextrin glucosidase (maltohexaose) (MLTG4), EC 3.2.1.20
   H2O + Maltohexaose => D-Glucose + Maltopentaose  (cytosol)
   Genes: malZ [b0403]

25. Maltodextrin glucosidase (maltopentaose) (MLTG3), EC 3.2.1.20, 3.2.1.74
   H2O + Maltopentaose => D-Glucose + Maltotetraose  (cytosol)
   Genes: malZ [b0403]

26. Amylomaltase (maltotetraose) (AMALT2), EC 2.4.1.25
   Maltose + Maltotetraose => D-Glucose + Maltopentaose  (cytosol)
   Genes: malQ [b3416]

27. Maltodextrin glucosidase (maltotetraose) (MLTG2)
   H2O + Maltotetraose => D-Glucose + Maltotriose  (cytosol)
   Genes: malZ [b0403]

28. Amylomaltase (maltotriose) (AMALT1), EC 2.4.1.25
   Maltose + Maltotriose => D-Glucose + Maltotetraose  (cytosol)
   Genes: malQ [b3416]

29. Maltodextrin glucosidase (maltotriose) (MLTG1), EC 3.2.1.20
   H2O + Maltotriose => D-Glucose + Maltose  (cytosol)
   Genes: malZ [b0403]

30. Maltose O-acetyltransferase (MALTATr), EC 2.3.1.79
   Acetyl-CoA + Maltose <=> Acetyl-maltose + CoA  (cytosol)
   Genes: maa [b0459]

31. Maltodextrin glucosidase (maltoheptaose) (MLTG5), EC 3.2.1.20
   H2O + Maltoheptaose => D-Glucose + Maltohexaose  (cytosol)
   Genes: malZ [b0403]

32. N-acetylmuramate 6-phosphate hydrolase (ACM6PH), EC 4.2.1.126
   N-acetylmuramate 6-phosphate + H2O => N-Acetyl-D-glucosamine 6-phosphate + D-Lactate  (cytosol)

33. N-acetylglucosamine-6-phosphate deacetylase (AGDC), EC 3.5.1.25
   N-Acetyl-D-glucosamine 6-phosphate + H2O => Acetate + D-Glucosamine 6-phosphate  (cytosol)
   Genes: nagA [b0677]

34. Glucosamine-6-phosphate deaminase (G6PDA), EC 3.5.99.6
   D-Glucosamine 6-phosphate + H2O => D-Fructose 6-phosphate + Ammonium  (cytosol)
   Genes: nagB [b0678]

35. N-acetylmannosamine 6-phosphate epimerase (AMANAPEr), EC 5.1.3.9
   N-Acetyl-D-mannosamine 6-phosphate <=> N-Acetyl-D-glucosamine 6-phosphate  (cytosol)
   Genes: nanE [b3223]

36. Alpha-amylase (periplasm) (AAMYLpp)
   1,4-alpha-D-glucan => Maltohexaose  (periplasm)
   Genes: malS [b3571]

37. Arbutin 6-phosphate glucohydrolase (AB6PGH), EC 3.2.1.86
   Arbutin 6-phosphate + H2O => D-Glucose 6-phosphate + Hydroquinone  (cytosol)
   Genes: bglA [b2901]

38. Acetyl-CoA:acetoacetyl-CoA transferase (ACACCT), EC 2.8.3.9, 2.8.3.8
   Acetoacetate + Acetyl-CoA => Acetoacetyl-CoA + Acetate  (cytosol)
   Genes: atoA [b2222] and atoD [b2221]

39. N-Acetylneuraminate lyase (ACNML), EC 4.1.3.3
   N-Acetylneuraminate => N-Acetyl-D-mannosamine + Pyruvate  (cytosol)
   Genes: nanA [b3225]

40. N-acetyl-D-mannosamine kinase (AMANK), EC 2.7.1.60
   N-Acetyl-D-mannosamine + ATP => N-Acetyl-D-mannosamine 6-phosphate + ADP + H+  (cytosol)
   Genes: nanK [b3222]

41. 2-dehydro-3-deoxy-6-phosphogalactonate aldolase (DDPGALA), EC 4.1.2.21, 4.1.2.55
   2-Dehydro-3-deoxy-D-galactonate 6-phosphate <=> Glyceraldehyde 3-phosphate + Pyruvate  (cytosol)
   Genes: dgoA [b4477]

42. Tagatose-bisphosphate aldolase (TGBPA), EC 4.1.2.40
   D-Tagatose 1,6-biphosphate <=> Dihydroxyacetone phosphate + Glyceraldehyde 3-phosphate  (cytosol)
   Genes: (gatY [b2096] and gatZ [b2095]) or (kbaZ [b3132] and kbaY [b3137])

43. L-fuculose 1-phosphate aldolase (FCLPA), EC 4.1.2.17
   L-Fuculose 1-phosphate <=> Dihydroxyacetone phosphate + L-Lactaldehyde  (cytosol)
   Genes: ygbL [b2738] or fucA [b2800]

44. Glycerol-3-phosphate dehydrogenase (NADP) (G3PD2), EC 1.1.1.94
   Glycerol 3-phosphate + NADP+ <=> Dihydroxyacetone phosphate + H+ + NADPH  (cytosol)
   Genes: gpsA [b3608]

45. Rhamnulose-1-phosphate aldolase (RMPA), EC 4.1.2.19
   L-Rhamnulose 1-phosphate <=> Dihydroxyacetone phosphate + L-Lactaldehyde  (cytosol)
   Genes: rhaD [b3902]

46. Lactaldehyde dehydrogenase (LCADi), EC 1.2.1.22
   H2O + L-Lactaldehyde + NAD+ => 2 H+ + L-Lactate + NADH  (cytosol)
   Genes: aldA [b1415]

47. Lacaldehyde reductase (S-propane-1,2-diol forming) (LCARS), EC 1.1.1.77
   H+ + L-Lactaldehyde + NADH <=> (S)-Propane-1,2-diol + NAD+  (cytosol)
   Genes: fucO [b2799]

48. Methylisocitrate lyase (MCITL2), EC 4.1.3.30
   Methylisocitrate <=> Pyruvate + Succinate  (cytosol)
   Genes: prpB [b0331]

49. Propanoyl-CoA: succinate CoA-transferase (PPCSCT), EC 2.8.3.1
   Propanoyl-CoA + Succinate => Propionate (n-C3:0) + Succinyl-CoA  (cytosol)
   Genes: scpC [b2920]

50. Acetate-CoA ligase (ADP-forming) (ACCOAL), EC 6.2.1.13
   ATP + CoA + Propionate (n-C3:0) => ADP + Phosphate + Propanoyl-CoA  (cytosol)
   Genes: prpE [b0335]

51. 2-methylcitrate synthase (MCITS), EC 2.3.3.5
   H2O + Oxaloacetate + Propanoyl-CoA => 2-Methylcitrate + CoA + H+  (cytosol)
   Genes: prpC [b0333]

52. 2-methylcitrate dehydratase (MCITD), EC 4.2.1.79
   2-Methylcitrate => Cis-2-Methylaconitate + H2O  (cytosol)
   Genes: prpD [b0334]

53. 2-methylisocitrate dehydratase (MICITDr), EC 4.2.1.99
   Cis-2-Methylaconitate + H2O => Methylisocitrate  (cytosol)
   Genes: acnB [b0118]

54. Phosphate acetyltransferase (PTA2), EC 2.3.1.8, 2.3.1.222
   Phosphate + Propanoyl-CoA => CoA + Propanoyl phosphate  (cytosol)
   Genes: pta [b2297]

55. Propionate kinase (PPAKr), EC 2.7.2.15
   ADP + Propanoyl phosphate <=> ATP + Propionate (n-C3:0)  (cytosol)
   Genes: tdcD [b3115]

56. Methylmalonyl-CoA mutase (MMM2), EC 5.4.99.2
   Succinyl-CoA => (R)-Methylmalonyl-CoA  (cytosol)
   Genes: scpA [b2917]

57. Methylmalonyl-CoA epimerase (MME), EC 5.1.99.1
   (R)-Methylmalonyl-CoA <=> (S)-Methylmalonyl-CoA  (cytosol)

58. Methylmalonyl-CoA decarboxylase (MMCD), EC 4.1.1.9, 4.1.1.41
   H+ + (S)-Methylmalonyl-CoA => CO2 + Propanoyl-CoA  (cytosol)
   Genes: scpB [b2919]

59. Adenosine hydrolase (ADNUC), EC 3.2.2.8, 3.2.2.7, 3.2.2.1
   Adenosine + H2O => Adenine + D-Ribose  (cytosol)
   Genes: rihC [b0030]

60. Ribokinase (RBK), EC 2.7.1.15
   ATP + D-Ribose => ADP + H+ + Alpha-D-Ribose 5-phosphate  (cytosol)
   Genes: rbsK [b3752]

61. Phosphopentomutase (PPM), EC 5.4.2.7, 5.4.2.2
   Alpha-D-Ribose 1-phosphate <=> Alpha-D-Ribose 5-phosphate  (cytosol)
   Genes: deoB [b4383] or yhfW [b3380]

62. Ribose 5-phosphate phosphatase (R5PP)
   H2O + Alpha-D-Ribose 5-phosphate => Phosphate + D-Ribose  (cytosol)
   Genes: ybiV [b0822]

63. Altronate hydrolase (ALTRH), EC 4.2.1.7
   D-Altronate => 2-Dehydro-3-deoxy-D-gluconate + H2O  (cytosol)
   Genes: uxaA [b3091]

64. 2-dehydro-3-deoxygluconokinase (DDGLK), EC 2.7.1.45, 2.7.1.178
   2-Dehydro-3-deoxy-D-gluconate + ATP => 2-Dehydro-3-deoxy-D-gluconate 6-phosphate + ADP + H+  (cytosol)
   Genes: kdgK [b3526]

65. Alcohol dehydrogenase (glycerol) (ALCD19), EC 1.1.1.72, 1.1.1.21
   D-Glyceraldehyde + H+ + NADH <=> Glycerol + NAD+  (cytosol)
   Genes: frmA [b0356]

66. Glycerol dehydrogenase (GLYCDx), EC 1.1.1.6
   Glycerol + NAD+ => Dihydroxyacetone + H+ + NADH  (cytosol)
   Genes: gldA [b3945]

67. Dihydroxyacetone phosphotransferase (DHAPT), EC 2.7.1.121
   Dihydroxyacetone + Phosphoenolpyruvate => Dihydroxyacetone phosphate + Pyruvate  (cytosol)
   Genes: dhaL [b1199] and dhaM [b1198] and ptsH [b2415] and ptsI [b2416] and dhaK [b1200]

68. Glycerol kinase (GLYK), EC 2.7.1.30
   ATP + Glycerol => ADP + Glycerol 3-phosphate + H+  (cytosol)
   Genes: glpK [b3926]

69. Glycerol-3-phosphatase (G3PT), EC 3.1.3.2, 3.1.3.21
   Glycerol 3-phosphate + H2O => Glycerol + Phosphate  (cytosol)
   Genes: ybiV [b0822]

70. Aldehyde dehydrogenase (phenylacetaldehyde, NAD) (ALDD19xr), EC 1.2.1.5, 1.2.1.39
   H2O + NAD+ + Phenylacetaldehyde => 2 H+ + NADH + Phenylacetic acid  (cytosol)
   Genes: feaB [b1385]

71. Phenylacetate-CoA ligase (PACCOAL), EC 6.2.1.30
   ATP + CoA + Phenylacetic acid => AMP + Phenylacetyl-CoA + Diphosphate  (cytosol)
   Genes: paaK [b1398]

72. Aldehyde dehydrogenase (propanal, NADP) (ALDD3y)
   H2O + NADP+ + Propanal => 2 H+ + NADPH + Propionate (n-C3:0)  (cytosol)
   Genes: aldB [b3588]

73. Aldehyde dehydrogenase (butanal, NAD) (ALDD4)
   Butanal + H2O + NAD+ => Butyrate (n-C4:0) + 2 H+ + NADH  (cytosol)

74. Acetyl-CoA:butyrate-CoA transferase (BUTCT), EC 2.8.3.8
   Acetyl-CoA + Butyrate (n-C4:0) => Acetate + Butanoyl-CoA  (cytosol)
   Genes: atoD [b2221] and atoA [b2222]

75. Allose kinase (ALLK), EC 2.7.1.55
   D-Allose + ATP => ADP + D-Allose 6-phosphate + H+  (cytosol)
   Genes: alsK [b4084]

76. Allose 6-phosphate isomerase (ALLPI), EC 5.3.1.6
   D-Allose 6-phosphate <=> Allulose 6-phosphate  (cytosol)
   Genes: rpiB [b4090]

77. Allantoate amidohydrolase (ALLTAMH), EC 3.5.3.9
   Allantoate + 2 H2O + 2 H+ => CO2 + 2 Ammonium + (-)-Ureidoglycolate  (cytosol)
   Genes: allC [b0516]

78. Ureidoglycolate dehydrogenase (URDGLYCD), EC 1.1.1.154, 1.1.1.350
   NAD+ + (-)-Ureidoglycolate => H+ + NADH + Oxalureate  (cytosol)
   Genes: allD [b0517]

79. L-arabinose isomerase (ARAI), EC 5.3.1.4, 5.3.1.5
   L-Arabinose <=> L-Ribulose  (cytosol)
   Genes: araA [b0062]

80. L-ribulokinase (L-ribulose) (RBK_L1), EC 2.7.1.16
   ATP + L-Ribulose => ADP + H+ + L-Ribulose 5-phosphate  (cytosol)
   Genes: araB [b0063]

81. L-ribulose-phosphate 4-epimerase (RBP4E), EC 5.1.3.4
   L-Ribulose 5-phosphate <=> D-Xylulose 5-phosphate  (cytosol)
   Genes: araD [b0061] or ulaF [b4198] or sgbE [b3583]

82. 2-dehydro-D-gluconate reductase (NADH) (2DGLCNRx)
   2-Dehydro-D-gluconate + H+ + NADH => D-Gluconate + NAD+  (cytosol)
   Genes: ghrB [b3553]

83. 5-dehydro-D-gluconate reductase (5DGLCNR), EC 1.1.1.69
   5-Dehydro-D-gluconate + H+ + NADPH <=> D-Gluconate + NADP+  (cytosol)
   Genes: idnO [b4266]

84. Gluconokinase (GNK), EC 2.7.1.12
   ATP + D-Gluconate => 6-Phospho-D-gluconate + ADP + H+  (cytosol)
   Genes: idnK [b4268] or gntK [b3437]

85. 2-dehydro-D-gluconate reductase (NADPH) (2DGLCNRy), EC 1.1.1.215
   2-Dehydro-D-gluconate + H+ + NADPH => D-Gluconate + NADP+  (cytosol)
   Genes: ghrB [b3553]

86. L-ascorbate 6-phosphate lactonase (ASCBPL), EC 3.1.1.-
   L-ascorbate-6-phosphate + H2O => 3-keto-L-gulonate-6-phosphate + H+  (cytosol)
   Genes: ulaG [b4192]

87. 3-keto-L-gulonate 6-phosphate decarboxylase (KG6PDC), EC 4.1.1.85
   3-keto-L-gulonate-6-phosphate + H+ => CO2 + L-Xylulose 5-phosphate  (cytosol)
   Genes: ulaD [b4196] or sgbH [b3581]

88. L-xylulose 5-phosphate 3-epimerase (X5PL3E), EC 5.-.-.-, 5.1.3.22
   L-Xylulose 5-phosphate => L-Ribulose 5-phosphate  (cytosol)
   Genes: ulaE [b4197]

89. Cinnamate dioxygenase (CINNDO), EC 1.14.12.19
   Trans-Cinnamate + H+ + NADH + O2 => Cis-3-(3-carboxyethenyl)-3,5-cyclohexadiene-1,2-diol + NAD+  (cytosol)
   Genes: hcaC [b2540] and hcaF [b2539] and hcaE [b2538] and hcaD [b2542]

90. 2,3-dihydroxycinnamate dehydrogenase (DHCIND), EC 1.3.1.87
   Cis-3-(3-carboxyethenyl)-3,5-cyclohexadiene-1,2-diol + NAD+ => 2,3-dihydroxicinnamic acid + H+ + NADH  (cytosol)
   Genes: hcaB [b2541]

91. 2,3-dihydroxycinnamate 1,2-dioxygenase (DHCINDO), EC 1.13.11.16
   2,3-dihydroxicinnamic acid + O2 => H+ + 2-hydroxy-6-ketononatrienedioate  (cytosol)
   Genes: mhpB [b0348]

92. 2-hydroxy-6-ketononotrienedioate hydrolase (HKNTDH), EC 3.7.1.14
   H2O + 2-hydroxy-6-ketononatrienedioate => Fumarate + H+ + 2-Oxopent-4-enoate  (cytosol)
   Genes: mhpC [b0349]

93. 2-oxopent-4-enoate hydratase (OP4ENH), EC 4.2.1.80
   H2O + 2-Oxopent-4-enoate => 4-Hydroxy-2-oxopentanoate  (cytosol)
   Genes: mhpD [b0350]

94. 4-hydroxy-2-oxopentanoate aldolase (HOPNTAL), EC 4.1.3.39, 4.1.2.n4
   4-Hydroxy-2-oxopentanoate => Acetaldehyde + Pyruvate  (cytosol)
   Genes: mhpE [b0352]

95. Aldehyde dehydrogenase (acetaldehyde, NAD) (ALDD2x), EC 1.2.1.3, 1.2.1.5
   Acetaldehyde + H2O + NAD+ => Acetate + 2 H+ + NADH  (cytosol)
   Genes: puuC [b1300]

96. Aldehyde dehydrogenase (acetaldehyde, NADP) (ALDD2y), EC 1.2.1.4, 1.2.1.-, 1.2.1.5
   Acetaldehyde + H2O + NADP+ => Acetate + 2 H+ + NADPH  (cytosol)
   Genes: aldB [b3588]

97. 2,3-diaminopropionate amonnia lyase (DAPAL), EC 4.3.1.15
   2,3-diaminopropionate + H2O => 2 Ammonium + Pyruvate  (cytosol)
   Genes: ygeX [b2871]

98. Cytidine hydrolase (CYTDH), EC 3.2.2.3, 3.2.2.8
   Cytidine + H2O => Cytosine + D-Ribose  (cytosol)
   Genes: rihA [b0651] or rihC [b0030] or rihB [b2162]

99. 3-hydroxycinnamate hydroxylase (3HCINNMH), EC 1.14.13.127
   3-hydroxycinnamic acid + H+ + NADH + O2 => 2,3-dihydroxicinnamic acid + H2O + NAD+  (cytosol)
   Genes: mhpA [b0347]

100. 3-(3-hydroxy-phenyl)propionate hydroxylase (3HPPPNH), EC 1.14.13.127
   3-(3-hydroxy-phenyl)propionate + H+ + NADH + O2 => 3-(2,3-Dihydroxyphenyl)propanoate + H2O + NAD+  (cytosol)
   Genes: mhpA [b0347]

101. 2,3-dihydroxypheylpropionate 1,2-dioxygenase (HPPPNDO), EC 1.13.11.16
   3-(2,3-Dihydroxyphenyl)propanoate + O2 => H+ + 2-Hydroxy-6-oxonona-2,4-diene-1,9-dioate  (cytosol)
   Genes: mhpB [b0348]

102. 2-hydroxy-6-ketonona-2,4-dienedioic acid hydrolase (HKNDDH), EC 3.7.1.14
   H2O + 2-Hydroxy-6-oxonona-2,4-diene-1,9-dioate => H+ + 2-Oxopent-4-enoate + Succinate  (cytosol)
   Genes: mhpC [b0349]

103. 2,5-diketo-D-gluconate reductase (DKGLCNR1)
   2,5-diketo-D-gluconate + H+ + NADPH => 2-Dehydro-L-gulonate + NADP+  (cytosol)
   Genes: dkgA [b3012] or dkgB [b0207]

104. 2-dehydro-L-gulonate reductase (NADH) (2DGULRx)
   2-Dehydro-L-gulonate + H+ + NADH => L-Idonate + NAD+  (cytosol)
   Genes: ghrB [b3553]

105. L-idonate 5-dehydrogenase (IDOND), EC 1.1.1.264, 1.1.1.366
   5-Dehydro-D-gluconate + H+ + NADH <=> L-Idonate + NAD+  (cytosol)
   Genes: idnD [b4267]

106. 2-dehydro-L-gulonate reductase (NADPH) (2DGULRy)
   2-Dehydro-L-gulonate + H+ + NADPH => L-Idonate + NADP+  (cytosol)
   Genes: ghrB [b3553]

107. 2,5-diketo-D-gluconate reductase (NADH) (DKGLCNR2x)
   2,5-diketo-D-gluconate + H+ + NADH => 5-Dehydro-D-gluconate + NAD+  (cytosol)
   Genes: ghrB [b3553]

108. L-indonate 5-dehydrogenase (NADP) (IDOND2), EC 1.1.1.264
   5-Dehydro-D-gluconate + H+ + NADPH => L-Idonate + NADP+  (cytosol)
   Genes: idnD [b4267]

109. 2,5-diketo-D-gluconate reductase (NADPH) (DKGLCNR2y), EC 1.1.1.215
   2,5-diketo-D-gluconate + H+ + NADPH => 5-Dehydro-D-gluconate + NADP+  (cytosol)
   Genes: ghrB [b3553]

110. 2,3 dioxo-L-gulonate reductase (DOGULNR), EC 1.1.1.130
   2,3-Dioxo-L-gulonate + H+ + NADH => 3-Dehydro-L-gulonate + NAD+  (cytosol)
   Genes: yiaK [b3575]

111. 3-keto-L-gulonate kinase (3KGK), EC 2.7.1.53
   3-Dehydro-L-gulonate + ATP => 3-keto-L-gulonate-6-phosphate + ADP + H+  (cytosol)
   Genes: lyxK [b3580]

112. L-fucose isomerase (FCI), EC 5.3.1.3
   L-Fucose <=> L-fuculose  (cytosol)
   Genes: fucI [b2802]

113. L-fuculokinase (FCLK), EC 2.7.1.51
   ATP + L-fuculose => ADP + L-Fuculose 1-phosphate + H+  (cytosol)
   Genes: fucK [b2803]

114. Fructose-1-phosphate kinase (FRUK), EC 2.7.1.56
   ATP + D-Fructose 1-phosphate => ADP + D-Fructose 1,6-bisphosphate + H+  (cytosol)
   Genes: fruK [b2168]

115. Fructoselysine 3-epimerase (FRULYSE)
   Psicoselysine <=> Fructoselysine  (cytosol)
   Genes: frlC [b4474]

116. Fructoselysine Kinase (FRULYSK)
   ATP + Fructoselysine => ADP + Fructoselysine Phosphate + H+  (cytosol)
   Genes: frlD [b3374]

117. Beta-fructofuranosidase (FFSD), EC 3.2.1.26
   H2O + Sucrose 6-phosphate => D-Fructose + D-Glucose 6-phosphate  (cytosol)

118. Glycerol 2-phosphate phosphatase (periplasmic) (G2PPpp), EC 3.1.3.19
   Glycerol 2-phosphate + H2O => Glycerol + Phosphate  (periplasm)
   Genes: aphA [b4055]

119. Galactarate dehydratase (GALCTD), EC 4.2.1.42
   D-Galactarate => 5-Dehydro-4-deoxy-D-glucarate + H2O  (cytosol)
   Genes: garD [b3128]

120. 5-dehydro-4-deoxyglucarate aldolase (GLCRAL), EC 4.1.2.20
   5-Dehydro-4-deoxy-D-glucarate => 2-Hydroxy-3-oxopropanoate + Pyruvate  (cytosol)
   Genes: garL [b3126]

121. Hydroxypyruvate isomerase (HPYRI), EC 5.3.1.22
   Hydroxypyruvate <=> 2-Hydroxy-3-oxopropanoate  (cytosol)
   Genes: hyi [b0508]

122. Tartronate semialdehyde reductase (TRSARr), EC 1.1.1.60
   2-Hydroxy-3-oxopropanoate + H+ + NADH <=> (R)-Glycerate + NAD+  (cytosol)
   Genes: garR [b3125] or glxR [b0509]

123. L-galactonate oxidoreductase (GALCTLO), EC 1.1.1.
   L-Galactonate + NAD+ => H+ + NADH + D-Tagaturonate  (cytosol)
   Genes: lgoD [b4358]

124. Glucuronate isomerase (D-galacturonate) (GUI2), EC 5.3.1.12
   D-Galacturonate <=> D-Tagaturonate  (cytosol)
   Genes: uxaC [b3092]

125. Tagaturonate reductase (TAGURr), EC 1.1.1.58
   D-Altronate + NAD+ <=> H+ + NADH + D-Tagaturonate  (cytosol)
   Genes: uxaB [b1521]

126. Galactonate dehydratase (GALCTND), EC 4.2.1.140, 4.2.1.6
   D-Galactonate => 2-Dehydro-3-deoxy-D-galactonate + H2O  (cytosol)
   Genes: dgoD [b4478]

127. 2-dehydro-3-deoxygalactonokinase (DDGALK), EC 2.7.1.58, 2.7.1.178
   2-Dehydro-3-deoxy-D-galactonate + ATP => 2-Dehydro-3-deoxy-D-galactonate 6-phosphate + ADP + H+  (cytosol)
   Genes: dgoK [b3693]

128. Aldose-1-epimerase (GALM2pp), EC 5.1.3.3
   Beta D-Galactose => D-Galactose  (periplasm)
   Genes: galM [b0756]

129. A-galactosidase (melibiose) (GALS3), EC 3.2.1.22
   H2O + Melibiose => D-Galactose + D-Glucose  (cytosol)
   Genes: melA [b4119]

130. Galactokinase (GALKr), EC 2.7.1.6
   ATP + D-Galactose <=> ADP + Alpha-D-Galactose 1-phosphate + H+  (cytosol)
   Genes: wcaK [b2045] or galK [b0757]

131. Galactitol-1-phosphate dehydrogenase (GLTPD), EC 1.1.1.251
   Galactitol 1-phosphate + NAD+ <=> H+ + NADH + D-Tagatose 6-phosphate  (cytosol)
   Genes: gatD [b2091]

132. Phosphofructokinase (PFK_2), EC 2.7.1.11, 2.7.1.144, 2.7.1.56
   ATP + D-Tagatose 6-phosphate => ADP + H+ + D-Tagatose 1,6-biphosphate  (cytosol)
   Genes: pfkA [b3916]

133. Glucarate dehydratase (GLCRD), EC 4.2.1.40
   D-Glucarate => 5-Dehydro-4-deoxy-D-glucarate + H2O  (cytosol)
   Genes: gudD [b2787] or gudX [b2788]

134. Glucuronate isomerase (D-glucuronate) (GUI1), EC 5.3.1.12
   D-Glucuronate <=> D-Fructuronate  (cytosol)
   Genes: uxaC [b3092]

135. Mannonate oxidoreductase (MANAO), EC 1.1.1.57
   D-Mannonate + NAD+ <=> D-Fructuronate + H+ + NADH  (cytosol)
   Genes: uxuB [b4323]

136. Hydroxypyruvate reductase (NADH) (HPYRRx), EC 1.1.1.26, 1.1.1.29, 1.1.1.81
   H+ + Hydroxypyruvate + NADH => (R)-Glycerate + NAD+  (cytosol)
   Genes: ghrA [b1033] or ghrB [b3553]

137. Hydroxypyruvate reductase (NADPH) (HPYRRy), EC 1.1.1.79, 1.1.1.81
   H+ + Hydroxypyruvate + NADPH => (R)-Glycerate + NADP+  (cytosol)
   Genes: ghrB [b3553] or ghrA [b1033]

138. Acetyl-CoA:hexanoate-CoA transferase (HXCT), EC 2.8.3.8
   Acetyl-CoA + Hexanoate (n-C6:0) => Acetate + Hexanoyl-CoA (n-C6:0CoA)  (cytosol)
   Genes: atoA [b2222] and atoD [b2221]

139. B-galactosidase (LACZ), EC 3.2.1.23, 3.2.1.108
   H2O + Lactose => D-Galactose + D-Glucose  (cytosol)
   Genes: lacZ [b0344]

140. B-galactosidase (LACZpp), EC 3.2.1.23, 3.2.1.108
   H2O + Lactose => D-Galactose + D-Glucose  (periplasm)
   Genes: bglX [b2132]

141. Lyxose isomerase (LYXI), EC 5.3.1.-
   L-Lyxose => L-Xylulose  (cytosol)
   Genes: rhaA [b3903]

142. L-xylulokinase (XYLK2), EC 2.7.1.53
   ATP + L-Xylulose => ADP + H+ + L-Xylulose 5-phosphate  (cytosol)
   Genes: araB [b0063] or lyxK [b3580]

143. Malate decarboxylating oxidoreductase (decarboxylating) (MALDDH), EC 1.1.1.83
   D-Malate + NAD+ => CO2 + NADH + Pyruvate  (cytosol)
   Genes: dmlA [b1800]

144. 2-O-alpha-mannosyl-6-phosphate-D-glycerate hydrolase (MANPGH), EC 3.2.1.170
   H2O + 2(alpha-D-Mannosyl-6-phosphate)-D-glycerate => (R)-Glycerate + D-Mannose 6-phosphate  (cytosol)
   Genes: mngB [b0732]

145. Mannose 6-phosphate phosphatase (MN6PP)
   H2O + D-Mannose 6-phosphate => D-Mannose + Phosphate  (cytosol)
   Genes: ybiV [b0822]

146. Hexokinase (D-mannose:ATP) (HEX4), EC 2.7.1.1, 2.7.1.7
   ATP + D-Mannose => ADP + H+ + D-Mannose 6-phosphate  (cytosol)

147. Phosphomannomutase (PMANM), EC 5.4.2.8
   D-Mannose 1-phosphate <=> D-Mannose 6-phosphate  (cytosol)
   Genes: cpsG [b2048]

148. D-mannonate hydrolyase (MNNH), EC 4.2.1.8
   D-Mannonate => 2-Dehydro-3-deoxy-D-gluconate + H2O  (cytosol)
   Genes: uxuA [b4322]

149. 2-Oxobutanoate formate lyase (OBTFL), EC 2.3.1.54
   2-Oxobutanoate + CoA => Formate + Propanoyl-CoA  (cytosol)
   Genes: (tdcE [b3114] and pflA [b0902]) or (grcA [b2579] and (pflB [b0903] and pflA [b0902])) or (pflB [b0903] and pflA [b0902])

150. Phosphoglycolate phosphatase (PGLYCP), EC 3.1.3.18
   2-Phosphoglycolate + H2O => Glycolate + Phosphate  (cytosol)
   Genes: gph [b3385]

151. Glycolate oxidase (GLYCTO2)
   Glycolate + Ubiquinone-8 => Glyoxylate + Ubiquinol-8  (cytosol)
   Genes: glcF [b4467] and glcD [b2979] and glcE [b4468]

152. Glycolate oxidase (GLYCTO3)
   Glycolate + Menaquinone 8 => Glyoxylate + Menaquinol 8  (cytosol)
   Genes: glcE [b4468] and glcF [b4467] and glcD [b2979]

153. Glycolate oxidase (GLYCTO4)
   2-Demethylmenaquinone 8 + Glycolate => 2-Demethylmenaquinol 8 + Glyoxylate  (cytosol)
   Genes: glcE [b4468] and glcD [b2979] and glcF [b4467]

154. Phytase (periplasm) (PHYTSpp)
   6 H2O + Myo-Inositol hexakisphosphate => Myo-Inositol + 6 Phosphate  (periplasm)
   Genes: appA [b0980]

155. Phosphopentomutase 2 (deoxyribose) (PPM2), EC 5.4.2.7
   2-Deoxy-D-ribose 1-phosphate <=> 2-Deoxy-D-ribose 5-phosphate  (cytosol)
   Genes: deoB [b4383]

156. Deoxyribose-phosphate aldolase (DRPA), EC 4.1.2.4
   2-Deoxy-D-ribose 5-phosphate => Acetaldehyde + Glyceraldehyde 3-phosphate  (cytosol)
   Genes: deoC [b4381]

157. Phenylpropanoate Dioxygenase (PPPNDO), EC 1.14.12.19
   H+ + NADH + O2 + Phenylpropanoate => Cis-3-(3-carboxyethyl)-3,5-cyclohexadiene-1,2-diol + NAD+  (cytosol)
   Genes: hcaC [b2540] and hcaD [b2542] and hcaE [b2538] and hcaF [b2539]

158. 2,3-dihydroxyphenylpropionate dehydrogenase (DHPPD), EC 1.3.1.87
   Cis-3-(3-carboxyethyl)-3,5-cyclohexadiene-1,2-diol + NAD+ => 3-(2,3-Dihydroxyphenyl)propanoate + H+ + NADH  (cytosol)
   Genes: hcaB [b2541]

159. L-rhamnose isomerase (RMI), EC 5.3.1.14
   L-Rhamnose <=> L-Rhamnulose  (cytosol)
   Genes: rhaA [b3903]

160. Rhamnulokinase (RMK), EC 2.7.1.5
   ATP + L-Rhamnulose => ADP + H+ + L-Rhamnulose 1-phosphate  (cytosol)
   Genes: rhaB [b3904]

161. Ribose 1-phosphokinase (R1PK)
   ATP + Alpha-D-Ribose 1-phosphate => ADP + H+ + D-Ribose 1,5-bisphosphate  (cytosol)

162. Ribose-1,5-bisphosphokinase (R15BPK), EC 2.7.4.23
   ATP + D-Ribose 1,5-bisphosphate => ADP + 5-Phospho-alpha-D-ribose 1-diphosphate  (cytosol)
   Genes: phnN [b4094]

163. Ribose 5-phosphate phosphatase (R5PPpp)
   H2O + Alpha-D-Ribose 5-phosphate => Phosphate + D-Ribose  (periplasm)
   Genes: aphA [b4055]

164. L(+)-tartrate dehydratase (TARTD), EC 4.2.1.32
   L-tartrate => H2O + Oxaloacetate  (cytosol)
   Genes: ttdB [b3062] and ttdA [b3061]

165. Taurine dioxygenase (TAUDO), EC 1.14.11.17
   2-Oxoglutarate + O2 + Taurine => Aminoacetaldehyde + CO2 + H+ + Sulfite + Succinate  (cytosol)
   Genes: tauD [b0368]

166. Alpha,alpha-trehalase (periplasm) (TREHpp), EC 3.2.1.28
   H2O + Trehalose => 2 D-Glucose  (periplasm)
   Genes: treA [b1197]

167. Uridine hydrolase (URIH), EC 3.2.2.3
   H2O + Uridine => D-Ribose + Uracil  (cytosol)
   Genes: rihC [b0030] or rihB [b2162] or rihA [b0651]

168. UDP-N-acetyl-D-galactosamine pyrophosphohydrolase (periplasm) (UACGALPpp), EC 3.6.1.45
   H2O + UDP-N-acetyl-D-galactosamine => N-Acetyl-D-galactosamine 1-phosphate + 2 H+ + UMP  (periplasm)
   Genes: ushA [b0480]

169. N-acetyl-D-galactosamine 1-phosphatase (periplasm) (ACGAL1PPpp), EC 3.1.3.10
   N-Acetyl-D-galactosamine 1-phosphate + H2O => N-Acetyl-D-galactosamine + Phosphate  (periplasm)

170. UDP-N-acetyl-D-glucosamine pyrophosphohydrolase (periplasm) (UACGAMPpp), EC 3.6.1.45
   H2O + UDP-N-acetyl-D-glucosamine => N-Acetyl-D-glucosamine 1-phosphate + 2 H+ + UMP  (periplasm)
   Genes: ushA [b0480]

171. N-acetyl-D-glucosamine 1-phosphatase (periplasm) (ACGAM1PPpp), EC 3.1.3.10
   N-Acetyl-D-glucosamine 1-phosphate + H2O => N-Acetyl-D-glucosamine + Phosphate  (periplasm)

172. Xylose isomerase (XYLI1), EC 5.3.1.5
   D-Xylose <=> D-Xylulose  (cytosol)
   Genes: xylA [b3565]

173. Xylulokinase (XYLK), EC 2.7.1.17
   ATP + D-Xylulose => ADP + H+ + D-Xylulose 5-phosphate  (cytosol)
   Genes: xylB [b3564] or araB [b0063]

174. UDPgalactose pyrophosphohydrolase (UDPGALPpp), EC 3.6.1.45
   H2O + UDPgalactose => Alpha-D-Galactose 1-phosphate + 2 H+ + UMP  (periplasm)
   Genes: ushA [b0480]

175. D-galactose 1-phosphatase (GAL1PPpp), EC 3.1.3.94
   Alpha-D-Galactose 1-phosphate + H2O => D-Galactose + Phosphate  (periplasm)
   Genes: agp [b1002]

176. UDPglucose pyrophosphohydrolase (UDPGPpp), EC 3.6.1.8, 3.6.1.45, 3.6.1.9
   H2O + UDPglucose => D-Glucose 1-phosphate + 2 H+ + UMP  (periplasm)
   Genes: ushA [b0480]

177. UDP-D-glucuronate pyrophosphohydrolase (periplasm) (UGLCURPpp)
   H2O + UDP-D-glucuronate => D-Glucuronate 1-phosphate + 2 H+ + UMP  (periplasm)
   Genes: ushA [b0480]

178. Glucuronate 1-phosphate phosphatase (periplasm) (GUR1PPpp)
   D-Glucuronate 1-phosphate + H2O => D-Glucuronate + Phosphate  (periplasm)

179. Gamma-glutamyl-gamma aminobutyric acid dehydrogenase (GGGABADr), EC 1.2.1.-
   Gamma-glutamyl-gamma-butyraldehyde + H2O + NADP+ <=> Gamma-glutamyl-gamma aminobutyric acid + 2 H+ + NADPH  (cytosol)
   Genes: puuC [b1300]

180. Gamma-glutamyl-gamma-aminobutyric acid hydrolase (GGGABAH), EC 3.5.1.94
   Gamma-glutamyl-gamma aminobutyric acid + H2O => 4-Aminobutanoate + L-Glutamate  (cytosol)
   Genes: puuD [b1298]

181. Gamma glutamyl putrescine synthase (GGPTRCS), EC 6.3.1.11
   ATP + L-Glutamate + Putrescine => ADP + Gamma-glutamyl-putrescine + H+ + Phosphate  (cytosol)
   Genes: puuA [b1297]

182. Gamma glutamyl putrescine oxidase (GGPTRCO)
   Gamma-glutamyl-putrescine + H2O + O2 => Gamma-glutamyl-gamma-butyraldehyde + Hydrogen peroxide + Ammonium  (cytosol)
   Genes: puuB [b1301]